Organism: Homo sapiens

Steps in order:

Step 1: Acetylcholine binds Muscarinic Acetylcholine Receptor M3
Reaction: AcCho [extracellular region] + CHRM3 [plasma membrane] -> Muscarinic Acetylcholine Receptor M3:Acetylcholine Complex [plasma membrane]
Catalysed by: CHRM3 [plasma membrane], G protein-coupled acetylcholine receptor activity
Intrapancreatic parasympathetic (vagal) nerve endings release acetylcholine during preabsorptive and absorptive phases of feeding. The acetylcholine binds Muscarinic Acetylcholine Receptor M3 on pancreatic islet beta cells (inferred from experiments with knockout mice).
Where:
  AcCho = acetylcholine
  Muscarinic Acetylcholine Receptor M3:Acetylcholine Complex = complex of AcCho, CHRM3
Evidence (PubMed): 16753580, 11588141, 17900700, 17919190
Followed by: step 2

Step 2: Muscarinic Acetylcholine Receptor M3 activates Gq
Reaction: GTP [cytosol] + G-alpha(q)11,14,15,Q:GDP:G-beta:G-gamma [plasma membrane] -> GDP [cytosol] + G-alpha(q)11,14,15,Q:G-beta:G-gamma [plasma membrane]
Catalysed by: Muscarinic Acetylcholine Receptor M3:Acetylcholine Complex [plasma membrane], guanyl-nucleotide exchange factor activity (active unit: CHRM3)
The binding of acetylcholine to the Muscarinic Acetylcholine Receptor M3 activates the heterotrimeric G protein, Gq, associated with the M3 receptor. Activation occurs through protein-protein interaction and results in the alpha subunit of Gq exchanging GDP for GTP (i.e releasing GDP and binding GTP). The 3 subunits of the G protein then dissociate into an alpha:GTP complex and a beta:gamma complex.
Where:
  G-alpha(q)11,14,15,Q:GDP:G-beta:G-gamma = complex of G-alpha(q)11,14,15,Q:GDP, G-beta:G-gamma
  G-alpha(q)11,14,15,Q:GDP = complex of GDP, G(q) alpha 11,14,15,Q
  G(q) alpha 11,14,15,Q = any of GNA11, GNA14, GNA15, GNAQ
  G-beta:G-gamma = complex of Guanine nucleotide-binding protein gamma subunit, Guanine nucleotide-binding protein beta subunit
  G-alpha(q)11,14,15,Q:G-beta:G-gamma = complex of G-beta:G-gamma, G-alpha(q) 11,14,15,Q:GTP
  G-alpha(q) 11,14,15,Q:GTP = complex of GTP, G(q) alpha 11,14,15,Q
Evidence (PubMed): 16753580, 11588141, 17900700, 16871065, 8190105, 17919190, 12194018, 18383439
Followed by: step 3

Step 3: Gq alpha:G beta:G gamma dissociates to Gq alpha:GTP and G beta:G gamma
Reaction: G-alpha(q)11,14,15,Q:G-beta:G-gamma -> G-beta:G-gamma + G-alpha(q) 11,14,15,Q:GTP
Compartment: plasma membrane
Catalysed by: G-alpha(q)11,14,15,Q:G-beta:G-gamma, G protein activity (active unit: G(q) alpha 11,14,15,Q) (EC 3.6.5.2, 3.6.5.1)
In the non-activated state heterotrimeric G proteins exist at membranes as heterotrimeric complexes of alpha, beta, and gamma subunits, with the alpha subunit bound to GDP. Upon activation by a receptor coupled to the heterotrimer, exchange of GDP for GTP by the Gq alpha subunit causes the alpha subunit to lose affinity for the beta and gamma subunits. The alpha subunit with bound GTP then dissociates from the beta and gamma subunits.
Evidence (PubMed): 16339447, 16242307, 19212142, 15448129, 17962409, 17095603
Follows, from another pathway: FFAR1:FFAR1 ligands activate Gq
Followed by: step 4

Step 4: Gq alpha activates Phospholipase C beta
Reaction: G-alpha(q) 11,14,15,Q:GTP [plasma membrane] + PLC beta1,2,3 [cytosol] -> PLC beta1,2,3:G-alpha(q):GTP [plasma membrane]
Catalysed by: G-alpha(q) 11,14,15,Q:GTP [plasma membrane], phospholipase activator activity (active unit: G(q) alpha 11,14,15,Q)
The Gq alpha:GTP complex activates Phospholipase C beta-1 through protein interaction (inferred from homologues in Bos taurus). The activation by Gq alpha is insensitive to pertussis toxin whilst activation of PLC beta by the G beta-gamma complex is sensitive to pertussis toxin.
Where:
  PLC beta1,2,3 = any of PLCB1, PLCB2, PLCB3
  PLC beta1,2,3:G-alpha(q):GTP = complex of G-alpha(q) 11,14,15,Q:GTP, PLC beta1,2,3
Evidence (PubMed): 1846707, 11588141, 17900700
Followed by: step 5

Step 5: Activated Phospholipase C beta-1 hydrolyzes 1-Phosphatidyl-D-myo-inositol 4,5-bisphosphate
Reaction: PIP2 [plasma membrane] + H2O [cytosol] -> DAG [plasma membrane] + IP3 [cytosol] + H+ [cytosol]
Catalysed by: PLC beta1,2,3:G-alpha(q):GTP [plasma membrane], C-type glycerophospholipase activity (active unit: PLC beta1,2,3) (EC 3.1.4.3)
Phospholipase C beta-1 associated with the G(q) complex in the plasma membrane catalyzes the hydrolysis of 1-Phosphatidyl-D-myo-inositol 4,5-bisphosphate to yield D-myo-Inositol 1,4,5-trisphosphate and 1,2-Diacylglycerol.
Where:
  PIP2 = 1-phosphatidyl-1D-myo-inositol 4,5-bisphosphate(5-)
  DAG = 1,2-diacyl-sn-glycerol
  IP3 = 1D-myo-inositol 1,4,5-trisphosphate(6-)
Evidence (PubMed): 11588141, 2841328
Followed by: step 6
Leads on, in another pathway, to: IP3 binds to the IP3 receptor, opening the endoplasmic reticulum Ca2+ channel

Step 6: Diacylgycerol activates Protein kinase C, alpha type
Reaction: PRKCA [cytosol] + DAG [plasma membrane] -> Protein Kinase C, alpha type: DAG [plasma membrane]
Catalysed by: PRKCA [cytosol], diacylglycerol binding
Diacylglycerol, produced by PLC beta-mediated PIP2 hydrolysis in G alpha (q) signalling, remains in the plasma membrane and binds Protein Kinase C alpha (PKC-alpha), causing PKC-alpha to translocate from the cytosol to the plasma membrane. PKC-alpha is thereby activated and phosphorylates target proteins.
Where:
  Protein Kinase C, alpha type: DAG = complex of PRKCA, DAG
Evidence (PubMed): 11588141, 11997388
Followed by: step 7
Leads on, in another pathway, to: Activated PKC-alpha activate MMP3

Step 7: Protein kinase C, alpha type phosphorylates MARCKS
Reaction: 4 ATP [cytosol] + MARCKS [plasma membrane] -> 4 ADP [cytosol] + p-4S-MARCKS [plasma membrane]
Catalysed by: Protein Kinase C, alpha type: DAG [plasma membrane], protein serine/threonine kinase activity (active unit: PRKCA) (EC 2.7.11.-)
One of the known targets of PKC-alpha is the Myristoylated Alanine-rich C Kinase Substrate (MARCKS). MARCKS is phosphorylated at 4 serine residues and is believed to affect trafficking of insulin granules, increasing insulin secretion.
Where:
  p-4S-MARCKS: with O-phospho-L-serine at 159, O-phospho-L-serine at 163, O-phospho-L-serine at 167, O-phospho-L-serine at 170
Evidence (PubMed): 8132675, 1527003, 11588141, 17081983, 7989336, 9808756

Participating genes (10): CHRM3, GNA11, GNA14, GNA15, GNAQ, MARCKS, PLCB1, PLCB2, PLCB3, PRKCA

Pathway: Acetylcholine regulates insulin secretion
Reactome R-HSA-399997; GO: positive regulation of insulin secretion (GO:0032024)

Part of: Regulation of insulin secretion

Acetylcholine released by parasympathetic nerve endings in the pancreas causes a potentiation of insulin release when glucose is present at concentrations greater than about 7 mM. Acetylcholine binds the Muscarinic Acetylcholine Receptor M3 on pancreatic beta cells. The binding has two effects: an increase in permeability of the cell to Na+ ions through an unknown mechanism, and the activation of Phospholipase C beta-1 through a heterotrimeric G protein, G(q).
After acetylcholine binds the Muscarinic Acetycholine Receptor M3, the receptor activates the G protein Gq by causing the alpha subunit of Gq to exchange GDP for GTP. Activation of Gq in turn activates Phospholipase C beta-1. Phospholipase C beta-1 hydrolyzes the phosphodiester bond at the third position of phosphoinositol 4,5-bisphosphate, producing diacylglycerols (DAG) and inositol 1,4,5-trisphosphate.
DAG remains in the cell membrane and causes Protein Kinase C alpha (PKC alpha) to translocate from the cytosol to the membrane. This results in the activation of PKC alpha which then phosphorylates target proteins on serine and threonine residues. One known target of PKC alpha is Myristoylated Alanine-rich C Kinase Substrate (MARCKS), which is believed to affect vesicle transport and may be responsible for the increased traffic of insulin granules seen in response to acetylcholine.
Inositol trisphophate binds a receptor, the IP3 receptor, on calcium stores in the cell (probably the endoplasmic reticulum). The release of calcium into the cytosol stimulates the exocytosis of insulin granules.
Evidence (PubMed): 12161432, 11588141